forkhead box protein I
KEGG ortholog K09401
Symbol: FOXI

## Diseases
  Thyroid dyshormonogenesis (H00251)
  Deafness, autosomal recessive (H00605)
  Craniofacial microsomia (H02673)

## Functional classification
  KEGG Orthology (KO) > Brite Hierarchies > Protein families: genetic information processing > Transcription factors
  Transcription factors > Eukaryotic type > Helix-turn-helix > Fork head/winged helix other regulators

## Genes in model organisms
  Homo sapiens (human): FOXI1, FOXI3, FOXI2
  Mus musculus (house mouse): Foxi1, Foxi3, Foxi2
  Rattus norvegicus (rat): Foxi2, Foxi1, Foxi3
  Danio rerio (zebrafish): foxi1, foxi2, foxi3a, foxi3b

## References
  Ohyama T and Groves AK. Expression of mouse Foxi class genes in early craniofacial development. Dev Dyn 231:640-6 (2004) doi:10.1002/dvdy.20160
